# alpha-D-Mannosyl-(1->3)-alpha-D-mannosyl-(1->3)-alpha-D-mannosyl-(1->3)-N-acetyl-alpha-D-glucosaminyl-diphospho-ditrans,octacis-undecaprenol
KEGG compound C21781

[Properties]
* Formula: C81H135NO27P2
* Exact mass: 1615.8697
* Mol weight: 1616.87

[Reactions]
* 2 GDP-mannose + alpha-D-Mannosyl-(1->3)-N-acetyl-alpha-D-glucosaminyl-diphospho-ditrans,octacis-undecaprenol <=> 2 GDP + alpha-D-Mannosyl-(1->3)-alpha-D-mannosyl-(1->3)-alpha-D-mannosyl-(1->3)-N-acetyl-alpha-D-glucosaminyl-diphospho-ditrans,octacis-undecaprenol (R11938, EC 2.4.1.349)

[Classification]
* Lipids > PR  Prenol lipids > PR03 Polyprenols > PR0303 Bactoprenol diphosphates

[Cross-references]
* PubChem: 354339124
